HSD17B10: pathway-derived functional interactions
Reactome functional interaction network. Organism: Homo sapiens.

- HSD17B10 acts on [activation] ELAC2.
- HSD17B10 is functionally linked, without direction, to [same complex, shared input] LONP1.
- HSD17B10 is functionally linked, without direction, to [same complex] PRORP, TRMT10C.